RcsB (Transcriptional regulatory protein RcsB, rcsB, UniProt P0DMC7)

Organism: Escherichia coli K-12

Function:
Component of the Rcs signaling system, which controls transcription of numerous genes. RcsB is the response regulator that binds to regulatory DNA regions. Can function both in an RcsA-dependent or RcsA-independent manner. The system regulates expression of numerous genes, including genes involved in colanic acid capsule synthesis, biofilm formation, cell division and outer membrane proteins synthesis. Also involved, with GadE, in control of glutamate-dependent acid resistance, and, with BglJ, in derepression of the cryptic bgl operon. The RcsB-BglJ activity is probably independent of RcsB phosphorylation.

Reactions it takes part in:
RcsB + GadE => GadE-RcsB DNA binding transcriptional activator
RcsB => Promoter

Regulation:
RcsB activates (+) Promoter